Imipramine
organism not stated, Comparative Toxicogenomics Database, MeSH D007099

Interactions in context:
- CYP2D6 protein affects the metabolism of Imipramine (PMID 15687478)
